 (BioModels MODEL2408040003): *Nitrogen metabolism
Organism: an unnamed organism
1 reaction and 1 gene.

1. Nitrate reductase (NO3R), EC 1.7.1.1
   H + Nicotinamide adenine dinucleotide reduced + Nitrate => H2O + NAD+ + Nitrite  (cytosol)
   Genes: LdBPK_300630